Reaction: Pantetheine + (5R)-Carbapen-2-em-3-carboxylate + S-Adenosyl-L-methionine <=> 6-Desethyl-OA-6129 A + 5'-Deoxyadenosine + L-Methionine
KEGG reaction R13538

Equation:
Pantetheine + (5R)-Carbapen-2-em-3-carboxylate + S-Adenosyl-L-methionine <=> 6-Desethyl-OA-6129 A + 5'-Deoxyadenosine + L-Methionine

Compounds:
- S-Adenosyl-L-methionine (C00019, C15H22N6O5S)
- L-Methionine (C00073, C5H11NO2S)
- Pantetheine (C00831, C11H22N2O4S)
- 5'-Deoxyadenosine (C05198, C10H13N5O3)
- (5R)-Carbapen-2-em-3-carboxylate (C06669, C7H7NO3)
- 6-Desethyl-OA-6129 A (C23066, C18H27N3O7S)

Pathways:
- Carbapenem biosynthesis (map00332)

Enzymes:
- 2-(S-pantetheinyl)-carbapenam-3-carboxylate synthase (EC 4.4.1.44)

Orthologs:
- 2-(S-pantetheinyl)-carbapenam-3-carboxylate synthase (thnL, K18563)
